Organism: Arabidopsis thaliana (Mouse-ear cress)

Member: Asparagine synthetase [glutamine-hydrolyzing] 2, gene ASN2 (At5g65010), UniProt Q9LV77, EC 6.3.5.4
  L-aspartate + L-glutamine + ATP + H2O = L-asparagine + L-glutamate + AMP + diphosphate + H(+) [RHEA:12228]
Member: Asparagine synthetase [glutamine-hydrolyzing] 3, gene ASN3 (At5g10240), UniProt Q9LFU1, EC 6.3.5.4
  L-aspartate + L-glutamine + ATP + H2O = L-asparagine + L-glutamate + AMP + diphosphate + H(+) [RHEA:12228]
  Function: Essential for nitrogen assimilation, distribution and remobilization within the plant via the phloem.

Sub-pathway: L-asparagine from L-aspartate (L-Gln route)
Step 1 of 1: Asparagine synthetase [glutamine-hydrolyzing] 1, gene ASN1 (At3g47340), UniProt P49078, EC 6.3.5.4
  L-aspartate + L-glutamine + ATP + H2O = L-asparagine + L-glutamate + AMP + diphosphate + H(+) [RHEA:12228]

Pathway: L-asparagine biosynthesis (amino-acid biosynthesis) in Arabidopsis thaliana (Mouse-ear cress).
